Metyrosine (USP)
KEGG drug D00762
Also called: Metirosine (JAN/INN); Demser (TN)

[Properties]
- Formula: C10H13NO3
- Exact mass: 195.0895
- Mol weight: 195.21

[Efficacy]
- Antihypertensive, Tyrosine monooxygenase inhibitor

[Targets]
- TH

[Pathways of the targets]
- Tyrosine metabolism (hsa00350)

[Interactions]
- Drug interaction

[Class]
- Cardiovascular agent
- DG01617  Catecholamine synthesis inhibitors

[Classification]
- Anatomical Therapeutic Chemical (ATC) classification > C CARDIOVASCULAR SYSTEM > C02 ANTIHYPERTENSIVES > C02K OTHER ANTIHYPERTENSIVES > C02KB Tyrosine hydroxylase inhibitors > C02KB01 Metirosine
- Therapeutic category of drugs in Japan > 2  Agents affecting individual organs > 21  Cardiovascular agents > 219  Miscellaneous > 2190  Miscellaneous
- Drug groups > Cardiovascular agent > DG01617  Catecholamine synthesis inhibitors
- Target-based classification of drugs > Enzymes > Oxidoreductases (EC1) > Other monooxygenases > TH
- New drug approvals in Japan [br08318.html] > Drugs with new active ingredients

[Comment]
- Tyrosine derivative
- Same as: C07921
- Therapeutic category: 2190
- ATC code: C02KB01
- Product: D00762<JP/US>

[Cross-references]
- CAS: 672-87-7
- PubChem: 7847827
- LigandBox: D00762
- NIKKAJI: J9.465J
